2,2',3',4,4',5-hexachlorobiphenyl (part 3 of 17)
Mus musculus, Comparative Toxicogenomics Database, MeSH C029790

- [2,4,4'-trichlorobiphenyl co-treated with 2,5,2',5'-tetrachlorobiphenyl co-treated with 2,4,5,2',5'-pentachlorobiphenyl co-treated with 2,2',3',4,4',5-hexachlorobiphenyl co-treated with 2,4,5,2',4',5'-hexachlorobiphenyl co-treated with PCB 180] results in decreased expression of CCDC85C mRNA (PMID 25510870)
- [2,4,4'-trichlorobiphenyl co-treated with 2,5,2',5'-tetrachlorobiphenyl co-treated with 2,4,5,2',5'-pentachlorobiphenyl co-treated with 2,2',3',4,4',5-hexachlorobiphenyl co-treated with 2,4,5,2',4',5'-hexachlorobiphenyl co-treated with PCB 180] results in decreased expression of CCK mRNA (PMID 25510870)
- [2,4,4'-trichlorobiphenyl co-treated with 2,5,2',5'-tetrachlorobiphenyl co-treated with 2,4,5,2',5'-pentachlorobiphenyl co-treated with 2,2',3',4,4',5-hexachlorobiphenyl co-treated with 2,4,5,2',4',5'-hexachlorobiphenyl co-treated with PCB 180] results in increased expression of CCL1 mRNA (PMID 25510870)
- [2,4,4'-trichlorobiphenyl co-treated with 2,5,2',5'-tetrachlorobiphenyl co-treated with 2,4,5,2',5'-pentachlorobiphenyl co-treated with 2,2',3',4,4',5-hexachlorobiphenyl co-treated with 2,4,5,2',4',5'-hexachlorobiphenyl co-treated with PCB 180] results in increased expression of CCL2 mRNA (PMID 25510870)
- [2,4,4'-trichlorobiphenyl co-treated with 2,5,2',5'-tetrachlorobiphenyl co-treated with 2,4,5,2',5'-pentachlorobiphenyl co-treated with 2,2',3',4,4',5-hexachlorobiphenyl co-treated with 2,4,5,2',4',5'-hexachlorobiphenyl co-treated with PCB 180] results in increased expression of CCL28 mRNA (PMID 25510870)
- [2,4,4'-trichlorobiphenyl co-treated with 2,5,2',5'-tetrachlorobiphenyl co-treated with 2,4,5,2',5'-pentachlorobiphenyl co-treated with 2,2',3',4,4',5-hexachlorobiphenyl co-treated with 2,4,5,2',4',5'-hexachlorobiphenyl co-treated with PCB 180] results in increased expression of CCNA1 mRNA (PMID 25510870)
- [2,4,4'-trichlorobiphenyl co-treated with 2,5,2',5'-tetrachlorobiphenyl co-treated with 2,4,5,2',5'-pentachlorobiphenyl co-treated with 2,2',3',4,4',5-hexachlorobiphenyl co-treated with 2,4,5,2',4',5'-hexachlorobiphenyl co-treated with PCB 180] results in increased expression of CCNA2 mRNA (PMID 25510870)
- [2,4,4'-trichlorobiphenyl co-treated with 2,5,2',5'-tetrachlorobiphenyl co-treated with 2,4,5,2',5'-pentachlorobiphenyl co-treated with 2,2',3',4,4',5-hexachlorobiphenyl co-treated with 2,4,5,2',4',5'-hexachlorobiphenyl co-treated with PCB 180] results in increased expression of CCNB1 mRNA (PMID 25510870)
- [2,4,4'-trichlorobiphenyl co-treated with 2,5,2',5'-tetrachlorobiphenyl co-treated with 2,4,5,2',5'-pentachlorobiphenyl co-treated with 2,2',3',4,4',5-hexachlorobiphenyl co-treated with 2,4,5,2',4',5'-hexachlorobiphenyl co-treated with PCB 180] results in increased expression of CCNB2 mRNA (PMID 25510870)
- [2,4,4'-trichlorobiphenyl co-treated with 2,5,2',5'-tetrachlorobiphenyl co-treated with 2,4,5,2',5'-pentachlorobiphenyl co-treated with 2,2',3',4,4',5-hexachlorobiphenyl co-treated with 2,4,5,2',4',5'-hexachlorobiphenyl co-treated with PCB 180] results in increased expression of CCND2 mRNA (PMID 25510870)
- [2,4,4'-trichlorobiphenyl co-treated with 2,5,2',5'-tetrachlorobiphenyl co-treated with 2,4,5,2',5'-pentachlorobiphenyl co-treated with 2,2',3',4,4',5-hexachlorobiphenyl co-treated with 2,4,5,2',4',5'-hexachlorobiphenyl co-treated with PCB 180] results in increased expression of CCNE1 mRNA (PMID 25510870)
- [2,4,4'-trichlorobiphenyl co-treated with 2,5,2',5'-tetrachlorobiphenyl co-treated with 2,4,5,2',5'-pentachlorobiphenyl co-treated with 2,2',3',4,4',5-hexachlorobiphenyl co-treated with 2,4,5,2',4',5'-hexachlorobiphenyl co-treated with PCB 180] results in increased expression of CCNF mRNA (PMID 25510870)
- [2,4,4'-trichlorobiphenyl co-treated with 2,5,2',5'-tetrachlorobiphenyl co-treated with 2,4,5,2',5'-pentachlorobiphenyl co-treated with 2,2',3',4,4',5-hexachlorobiphenyl co-treated with 2,4,5,2',4',5'-hexachlorobiphenyl co-treated with PCB 180] results in increased expression of CD1D1 mRNA (PMID 25510870)
- [2,4,4'-trichlorobiphenyl co-treated with 2,5,2',5'-tetrachlorobiphenyl co-treated with 2,4,5,2',5'-pentachlorobiphenyl co-treated with 2,2',3',4,4',5-hexachlorobiphenyl co-treated with 2,4,5,2',4',5'-hexachlorobiphenyl co-treated with PCB 180] results in increased expression of CD1D2 mRNA (PMID 25510870)
- [2,4,4'-trichlorobiphenyl co-treated with 2,5,2',5'-tetrachlorobiphenyl co-treated with 2,4,5,2',5'-pentachlorobiphenyl co-treated with 2,2',3',4,4',5-hexachlorobiphenyl co-treated with 2,4,5,2',4',5'-hexachlorobiphenyl co-treated with PCB 180] results in decreased expression of CD209C mRNA (PMID 25510870)
- [2,4,4'-trichlorobiphenyl co-treated with 2,5,2',5'-tetrachlorobiphenyl co-treated with 2,4,5,2',5'-pentachlorobiphenyl co-treated with 2,2',3',4,4',5-hexachlorobiphenyl co-treated with 2,4,5,2',4',5'-hexachlorobiphenyl co-treated with PCB 180] results in increased expression of CD276 mRNA (PMID 25510870)
- [2,4,4'-trichlorobiphenyl co-treated with 2,5,2',5'-tetrachlorobiphenyl co-treated with 2,4,5,2',5'-pentachlorobiphenyl co-treated with 2,2',3',4,4',5-hexachlorobiphenyl co-treated with 2,4,5,2',4',5'-hexachlorobiphenyl co-treated with PCB 180] results in increased expression of CD300LD mRNA (PMID 25510870)
- [2,4,4'-trichlorobiphenyl co-treated with 2,5,2',5'-tetrachlorobiphenyl co-treated with 2,4,5,2',5'-pentachlorobiphenyl co-treated with 2,2',3',4,4',5-hexachlorobiphenyl co-treated with 2,4,5,2',4',5'-hexachlorobiphenyl co-treated with PCB 180] results in decreased expression of CD320 mRNA (PMID 25510870)
- [2,4,4'-trichlorobiphenyl co-treated with 2,5,2',5'-tetrachlorobiphenyl co-treated with 2,4,5,2',5'-pentachlorobiphenyl co-treated with 2,2',3',4,4',5-hexachlorobiphenyl co-treated with 2,4,5,2',4',5'-hexachlorobiphenyl co-treated with PCB 180] results in increased expression of CD6 mRNA (PMID 25510870)
- [2,4,4'-trichlorobiphenyl co-treated with 2,5,2',5'-tetrachlorobiphenyl co-treated with 2,4,5,2',5'-pentachlorobiphenyl co-treated with 2,2',3',4,4',5-hexachlorobiphenyl co-treated with 2,4,5,2',4',5'-hexachlorobiphenyl co-treated with PCB 180] results in decreased expression of CD70 mRNA (PMID 25510870)
- [2,4,4'-trichlorobiphenyl co-treated with 2,5,2',5'-tetrachlorobiphenyl co-treated with 2,4,5,2',5'-pentachlorobiphenyl co-treated with 2,2',3',4,4',5-hexachlorobiphenyl co-treated with 2,4,5,2',4',5'-hexachlorobiphenyl co-treated with PCB 180] results in increased expression of CD80 mRNA (PMID 25510870)
- [2,4,4'-trichlorobiphenyl co-treated with 2,5,2',5'-tetrachlorobiphenyl co-treated with 2,4,5,2',5'-pentachlorobiphenyl co-treated with 2,2',3',4,4',5-hexachlorobiphenyl co-treated with 2,4,5,2',4',5'-hexachlorobiphenyl co-treated with PCB 180] results in decreased expression of CD8A mRNA (PMID 25510870)
- [2,4,4'-trichlorobiphenyl co-treated with 2,5,2',5'-tetrachlorobiphenyl co-treated with 2,4,5,2',5'-pentachlorobiphenyl co-treated with 2,2',3',4,4',5-hexachlorobiphenyl co-treated with 2,4,5,2',4',5'-hexachlorobiphenyl co-treated with PCB 180] results in increased expression of CD93 mRNA (PMID 25510870)
- [2,4,4'-trichlorobiphenyl co-treated with 2,5,2',5'-tetrachlorobiphenyl co-treated with 2,4,5,2',5'-pentachlorobiphenyl co-treated with 2,2',3',4,4',5-hexachlorobiphenyl co-treated with 2,4,5,2',4',5'-hexachlorobiphenyl co-treated with PCB 180] results in increased expression of CD96 mRNA (PMID 25510870)
- [2,4,4'-trichlorobiphenyl co-treated with 2,5,2',5'-tetrachlorobiphenyl co-treated with 2,4,5,2',5'-pentachlorobiphenyl co-treated with 2,2',3',4,4',5-hexachlorobiphenyl co-treated with 2,4,5,2',4',5'-hexachlorobiphenyl co-treated with PCB 180] results in increased expression of CDC20 mRNA (PMID 25510870)
- [2,4,4'-trichlorobiphenyl co-treated with 2,5,2',5'-tetrachlorobiphenyl co-treated with 2,4,5,2',5'-pentachlorobiphenyl co-treated with 2,2',3',4,4',5-hexachlorobiphenyl co-treated with 2,4,5,2',4',5'-hexachlorobiphenyl co-treated with PCB 180] results in increased expression of CDC25B mRNA (PMID 25510870)
- [2,4,4'-trichlorobiphenyl co-treated with 2,5,2',5'-tetrachlorobiphenyl co-treated with 2,4,5,2',5'-pentachlorobiphenyl co-treated with 2,2',3',4,4',5-hexachlorobiphenyl co-treated with 2,4,5,2',4',5'-hexachlorobiphenyl co-treated with PCB 180] results in increased expression of CDC25C mRNA (PMID 25510870)
- [2,4,4'-trichlorobiphenyl co-treated with 2,5,2',5'-tetrachlorobiphenyl co-treated with 2,4,5,2',5'-pentachlorobiphenyl co-treated with 2,2',3',4,4',5-hexachlorobiphenyl co-treated with 2,4,5,2',4',5'-hexachlorobiphenyl co-treated with PCB 180] results in decreased expression of CDC42BPA mRNA (PMID 25510870)
- [2,4,4'-trichlorobiphenyl co-treated with 2,5,2',5'-tetrachlorobiphenyl co-treated with 2,4,5,2',5'-pentachlorobiphenyl co-treated with 2,2',3',4,4',5-hexachlorobiphenyl co-treated with 2,4,5,2',4',5'-hexachlorobiphenyl co-treated with PCB 180] results in increased expression of CDC6 mRNA (PMID 25510870)
- [2,4,4'-trichlorobiphenyl co-treated with 2,5,2',5'-tetrachlorobiphenyl co-treated with 2,4,5,2',5'-pentachlorobiphenyl co-treated with 2,2',3',4,4',5-hexachlorobiphenyl co-treated with 2,4,5,2',4',5'-hexachlorobiphenyl co-treated with PCB 180] results in increased expression of CDCA2 mRNA (PMID 25510870)
- [2,4,4'-trichlorobiphenyl co-treated with 2,5,2',5'-tetrachlorobiphenyl co-treated with 2,4,5,2',5'-pentachlorobiphenyl co-treated with 2,2',3',4,4',5-hexachlorobiphenyl co-treated with 2,4,5,2',4',5'-hexachlorobiphenyl co-treated with PCB 180] results in increased expression of CDCA3 mRNA (PMID 25510870)
- [2,4,4'-trichlorobiphenyl co-treated with 2,5,2',5'-tetrachlorobiphenyl co-treated with 2,4,5,2',5'-pentachlorobiphenyl co-treated with 2,2',3',4,4',5-hexachlorobiphenyl co-treated with 2,4,5,2',4',5'-hexachlorobiphenyl co-treated with PCB 180] results in increased expression of CDCA5 mRNA (PMID 25510870)
- [2,4,4'-trichlorobiphenyl co-treated with 2,5,2',5'-tetrachlorobiphenyl co-treated with 2,4,5,2',5'-pentachlorobiphenyl co-treated with 2,2',3',4,4',5-hexachlorobiphenyl co-treated with 2,4,5,2',4',5'-hexachlorobiphenyl co-treated with PCB 180] results in increased expression of CDCA7L mRNA (PMID 25510870)
- [2,4,4'-trichlorobiphenyl co-treated with 2,5,2',5'-tetrachlorobiphenyl co-treated with 2,4,5,2',5'-pentachlorobiphenyl co-treated with 2,2',3',4,4',5-hexachlorobiphenyl co-treated with 2,4,5,2',4',5'-hexachlorobiphenyl co-treated with PCB 180] results in increased expression of CDCA8 mRNA (PMID 25510870)
- [2,4,4'-trichlorobiphenyl co-treated with 2,5,2',5'-tetrachlorobiphenyl co-treated with 2,4,5,2',5'-pentachlorobiphenyl co-treated with 2,2',3',4,4',5-hexachlorobiphenyl co-treated with 2,4,5,2',4',5'-hexachlorobiphenyl co-treated with PCB 180] results in decreased expression of CDH18 mRNA (PMID 25510870)
- [2,4,4'-trichlorobiphenyl co-treated with 2,5,2',5'-tetrachlorobiphenyl co-treated with 2,4,5,2',5'-pentachlorobiphenyl co-treated with 2,2',3',4,4',5-hexachlorobiphenyl co-treated with 2,4,5,2',4',5'-hexachlorobiphenyl co-treated with PCB 180] results in decreased expression of CDH22 mRNA (PMID 25510870)
- [2,4,4'-trichlorobiphenyl co-treated with 2,5,2',5'-tetrachlorobiphenyl co-treated with 2,4,5,2',5'-pentachlorobiphenyl co-treated with 2,2',3',4,4',5-hexachlorobiphenyl co-treated with 2,4,5,2',4',5'-hexachlorobiphenyl co-treated with PCB 180] results in decreased expression of CDH23 mRNA (PMID 25510870)
- [2,4,4'-trichlorobiphenyl co-treated with 2,5,2',5'-tetrachlorobiphenyl co-treated with 2,4,5,2',5'-pentachlorobiphenyl co-treated with 2,2',3',4,4',5-hexachlorobiphenyl co-treated with 2,4,5,2',4',5'-hexachlorobiphenyl co-treated with PCB 180] results in increased expression of CDH5 mRNA (PMID 25510870)
- [2,4,4'-trichlorobiphenyl co-treated with 2,5,2',5'-tetrachlorobiphenyl co-treated with 2,4,5,2',5'-pentachlorobiphenyl co-treated with 2,2',3',4,4',5-hexachlorobiphenyl co-treated with 2,4,5,2',4',5'-hexachlorobiphenyl co-treated with PCB 180] results in decreased expression of CDH7 mRNA (PMID 25510870)
- [2,4,4'-trichlorobiphenyl co-treated with 2,5,2',5'-tetrachlorobiphenyl co-treated with 2,4,5,2',5'-pentachlorobiphenyl co-treated with 2,2',3',4,4',5-hexachlorobiphenyl co-treated with 2,4,5,2',4',5'-hexachlorobiphenyl co-treated with PCB 180] results in decreased expression of CDH8 mRNA (PMID 25510870)
- [2,4,4'-trichlorobiphenyl co-treated with 2,5,2',5'-tetrachlorobiphenyl co-treated with 2,4,5,2',5'-pentachlorobiphenyl co-treated with 2,2',3',4,4',5-hexachlorobiphenyl co-treated with 2,4,5,2',4',5'-hexachlorobiphenyl co-treated with PCB 180] results in increased expression of CDK1 mRNA (PMID 25510870)
- [2,4,4'-trichlorobiphenyl co-treated with 2,5,2',5'-tetrachlorobiphenyl co-treated with 2,4,5,2',5'-pentachlorobiphenyl co-treated with 2,2',3',4,4',5-hexachlorobiphenyl co-treated with 2,4,5,2',4',5'-hexachlorobiphenyl co-treated with PCB 180] results in increased expression of CDK2 mRNA (PMID 25510870)
- [2,4,4'-trichlorobiphenyl co-treated with 2,5,2',5'-tetrachlorobiphenyl co-treated with 2,4,5,2',5'-pentachlorobiphenyl co-treated with 2,2',3',4,4',5-hexachlorobiphenyl co-treated with 2,4,5,2',4',5'-hexachlorobiphenyl co-treated with PCB 180] results in increased expression of CDK6 mRNA (PMID 25510870)
- [2,4,4'-trichlorobiphenyl co-treated with 2,5,2',5'-tetrachlorobiphenyl co-treated with 2,4,5,2',5'-pentachlorobiphenyl co-treated with 2,2',3',4,4',5-hexachlorobiphenyl co-treated with 2,4,5,2',4',5'-hexachlorobiphenyl co-treated with PCB 180] results in decreased expression of CDON mRNA (PMID 25510870)
- [2,4,4'-trichlorobiphenyl co-treated with 2,5,2',5'-tetrachlorobiphenyl co-treated with 2,4,5,2',5'-pentachlorobiphenyl co-treated with 2,2',3',4,4',5-hexachlorobiphenyl co-treated with 2,4,5,2',4',5'-hexachlorobiphenyl co-treated with PCB 180] results in increased expression of CDT1 mRNA (PMID 25510870)
- [2,4,4'-trichlorobiphenyl co-treated with 2,5,2',5'-tetrachlorobiphenyl co-treated with 2,4,5,2',5'-pentachlorobiphenyl co-treated with 2,2',3',4,4',5-hexachlorobiphenyl co-treated with 2,4,5,2',4',5'-hexachlorobiphenyl co-treated with PCB 180] results in decreased expression of CEACAM11 mRNA (PMID 25510870)
- [2,4,4'-trichlorobiphenyl co-treated with 2,5,2',5'-tetrachlorobiphenyl co-treated with 2,4,5,2',5'-pentachlorobiphenyl co-treated with 2,2',3',4,4',5-hexachlorobiphenyl co-treated with 2,4,5,2',4',5'-hexachlorobiphenyl co-treated with PCB 180] results in increased expression of CECR2 mRNA (PMID 25510870)
- [2,4,4'-trichlorobiphenyl co-treated with 2,5,2',5'-tetrachlorobiphenyl co-treated with 2,4,5,2',5'-pentachlorobiphenyl co-treated with 2,2',3',4,4',5-hexachlorobiphenyl co-treated with 2,4,5,2',4',5'-hexachlorobiphenyl co-treated with PCB 180] results in decreased expression of CELA1 mRNA (PMID 25510870)
- [2,4,4'-trichlorobiphenyl co-treated with 2,5,2',5'-tetrachlorobiphenyl co-treated with 2,4,5,2',5'-pentachlorobiphenyl co-treated with 2,2',3',4,4',5-hexachlorobiphenyl co-treated with 2,4,5,2',4',5'-hexachlorobiphenyl co-treated with PCB 180] results in increased expression of CELF1 mRNA (PMID 25510870)
- [2,4,4'-trichlorobiphenyl co-treated with 2,5,2',5'-tetrachlorobiphenyl co-treated with 2,4,5,2',5'-pentachlorobiphenyl co-treated with 2,2',3',4,4',5-hexachlorobiphenyl co-treated with 2,4,5,2',4',5'-hexachlorobiphenyl co-treated with PCB 180] results in increased expression of CELSR2 mRNA (PMID 25510870)
- [2,4,4'-trichlorobiphenyl co-treated with 2,5,2',5'-tetrachlorobiphenyl co-treated with 2,4,5,2',5'-pentachlorobiphenyl co-treated with 2,2',3',4,4',5-hexachlorobiphenyl co-treated with 2,4,5,2',4',5'-hexachlorobiphenyl co-treated with PCB 180] results in increased expression of CELSR3 mRNA (PMID 25510870)
- [2,4,4'-trichlorobiphenyl co-treated with 2,5,2',5'-tetrachlorobiphenyl co-treated with 2,4,5,2',5'-pentachlorobiphenyl co-treated with 2,2',3',4,4',5-hexachlorobiphenyl co-treated with 2,4,5,2',4',5'-hexachlorobiphenyl co-treated with PCB 180] results in increased expression of CEMIP mRNA (PMID 25510870)
- [2,4,4'-trichlorobiphenyl co-treated with 2,5,2',5'-tetrachlorobiphenyl co-treated with 2,4,5,2',5'-pentachlorobiphenyl co-treated with 2,2',3',4,4',5-hexachlorobiphenyl co-treated with 2,4,5,2',4',5'-hexachlorobiphenyl co-treated with PCB 180] results in increased expression of CENPE mRNA (PMID 25510870)
- [2,4,4'-trichlorobiphenyl co-treated with 2,5,2',5'-tetrachlorobiphenyl co-treated with 2,4,5,2',5'-pentachlorobiphenyl co-treated with 2,2',3',4,4',5-hexachlorobiphenyl co-treated with 2,4,5,2',4',5'-hexachlorobiphenyl co-treated with PCB 180] results in increased expression of CENPF mRNA (PMID 25510870)
- [2,4,4'-trichlorobiphenyl co-treated with 2,5,2',5'-tetrachlorobiphenyl co-treated with 2,4,5,2',5'-pentachlorobiphenyl co-treated with 2,2',3',4,4',5-hexachlorobiphenyl co-treated with 2,4,5,2',4',5'-hexachlorobiphenyl co-treated with PCB 180] results in increased expression of CENPH mRNA (PMID 25510870)
- [2,4,4'-trichlorobiphenyl co-treated with 2,5,2',5'-tetrachlorobiphenyl co-treated with 2,4,5,2',5'-pentachlorobiphenyl co-treated with 2,2',3',4,4',5-hexachlorobiphenyl co-treated with 2,4,5,2',4',5'-hexachlorobiphenyl co-treated with PCB 180] results in increased expression of CENPI mRNA (PMID 25510870)
- [2,4,4'-trichlorobiphenyl co-treated with 2,5,2',5'-tetrachlorobiphenyl co-treated with 2,4,5,2',5'-pentachlorobiphenyl co-treated with 2,2',3',4,4',5-hexachlorobiphenyl co-treated with 2,4,5,2',4',5'-hexachlorobiphenyl co-treated with PCB 180] results in increased expression of CENPK mRNA (PMID 25510870)
- [2,4,4'-trichlorobiphenyl co-treated with 2,5,2',5'-tetrachlorobiphenyl co-treated with 2,4,5,2',5'-pentachlorobiphenyl co-treated with 2,2',3',4,4',5-hexachlorobiphenyl co-treated with 2,4,5,2',4',5'-hexachlorobiphenyl co-treated with PCB 180] results in increased expression of CENPM mRNA (PMID 25510870)
- [2,4,4'-trichlorobiphenyl co-treated with 2,5,2',5'-tetrachlorobiphenyl co-treated with 2,4,5,2',5'-pentachlorobiphenyl co-treated with 2,2',3',4,4',5-hexachlorobiphenyl co-treated with 2,4,5,2',4',5'-hexachlorobiphenyl co-treated with PCB 180] results in increased expression of CENPN mRNA (PMID 25510870)
- [2,4,4'-trichlorobiphenyl co-treated with 2,5,2',5'-tetrachlorobiphenyl co-treated with 2,4,5,2',5'-pentachlorobiphenyl co-treated with 2,2',3',4,4',5-hexachlorobiphenyl co-treated with 2,4,5,2',4',5'-hexachlorobiphenyl co-treated with PCB 180] results in increased expression of CENPP mRNA (PMID 25510870)
- [2,4,4'-trichlorobiphenyl co-treated with 2,5,2',5'-tetrachlorobiphenyl co-treated with 2,4,5,2',5'-pentachlorobiphenyl co-treated with 2,2',3',4,4',5-hexachlorobiphenyl co-treated with 2,4,5,2',4',5'-hexachlorobiphenyl co-treated with PCB 180] results in decreased expression of CENPS mRNA (PMID 25510870)
- [2,4,4'-trichlorobiphenyl co-treated with 2,5,2',5'-tetrachlorobiphenyl co-treated with 2,4,5,2',5'-pentachlorobiphenyl co-treated with 2,2',3',4,4',5-hexachlorobiphenyl co-treated with 2,4,5,2',4',5'-hexachlorobiphenyl co-treated with PCB 180] results in increased expression of CENPU mRNA (PMID 25510870)
- [2,4,4'-trichlorobiphenyl co-treated with 2,5,2',5'-tetrachlorobiphenyl co-treated with 2,4,5,2',5'-pentachlorobiphenyl co-treated with 2,2',3',4,4',5-hexachlorobiphenyl co-treated with 2,4,5,2',4',5'-hexachlorobiphenyl co-treated with PCB 180] results in increased expression of CEP164 mRNA (PMID 25510870)
- [2,4,4'-trichlorobiphenyl co-treated with 2,5,2',5'-tetrachlorobiphenyl co-treated with 2,4,5,2',5'-pentachlorobiphenyl co-treated with 2,2',3',4,4',5-hexachlorobiphenyl co-treated with 2,4,5,2',4',5'-hexachlorobiphenyl co-treated with PCB 180] results in decreased expression of CEP295 mRNA (PMID 25510870)
- [2,4,4'-trichlorobiphenyl co-treated with 2,5,2',5'-tetrachlorobiphenyl co-treated with 2,4,5,2',5'-pentachlorobiphenyl co-treated with 2,2',3',4,4',5-hexachlorobiphenyl co-treated with 2,4,5,2',4',5'-hexachlorobiphenyl co-treated with PCB 180] results in increased expression of CEP55 mRNA (PMID 25510870)
- [2,4,4'-trichlorobiphenyl co-treated with 2,5,2',5'-tetrachlorobiphenyl co-treated with 2,4,5,2',5'-pentachlorobiphenyl co-treated with 2,2',3',4,4',5-hexachlorobiphenyl co-treated with 2,4,5,2',4',5'-hexachlorobiphenyl co-treated with PCB 180] results in decreased expression of CERS3 mRNA (PMID 25510870)
- [2,4,4'-trichlorobiphenyl co-treated with 2,5,2',5'-tetrachlorobiphenyl co-treated with 2,4,5,2',5'-pentachlorobiphenyl co-treated with 2,2',3',4,4',5-hexachlorobiphenyl co-treated with 2,4,5,2',4',5'-hexachlorobiphenyl co-treated with PCB 180] results in decreased expression of CES1E mRNA (PMID 25510870)
- [2,4,4'-trichlorobiphenyl co-treated with 2,5,2',5'-tetrachlorobiphenyl co-treated with 2,4,5,2',5'-pentachlorobiphenyl co-treated with 2,2',3',4,4',5-hexachlorobiphenyl co-treated with 2,4,5,2',4',5'-hexachlorobiphenyl co-treated with PCB 180] results in decreased expression of CFC1 mRNA (PMID 25510870)
- [2,4,4'-trichlorobiphenyl co-treated with 2,5,2',5'-tetrachlorobiphenyl co-treated with 2,4,5,2',5'-pentachlorobiphenyl co-treated with 2,2',3',4,4',5-hexachlorobiphenyl co-treated with 2,4,5,2',4',5'-hexachlorobiphenyl co-treated with PCB 180] results in increased expression of CHAF1A mRNA (PMID 25510870)
- [2,4,4'-trichlorobiphenyl co-treated with 2,5,2',5'-tetrachlorobiphenyl co-treated with 2,4,5,2',5'-pentachlorobiphenyl co-treated with 2,2',3',4,4',5-hexachlorobiphenyl co-treated with 2,4,5,2',4',5'-hexachlorobiphenyl co-treated with PCB 180] results in increased expression of CHAF1B mRNA (PMID 25510870)
- [2,4,4'-trichlorobiphenyl co-treated with 2,5,2',5'-tetrachlorobiphenyl co-treated with 2,4,5,2',5'-pentachlorobiphenyl co-treated with 2,2',3',4,4',5-hexachlorobiphenyl co-treated with 2,4,5,2',4',5'-hexachlorobiphenyl co-treated with PCB 180] results in decreased expression of CHN2 mRNA (PMID 25510870)
- [2,4,4'-trichlorobiphenyl co-treated with 2,5,2',5'-tetrachlorobiphenyl co-treated with 2,4,5,2',5'-pentachlorobiphenyl co-treated with 2,2',3',4,4',5-hexachlorobiphenyl co-treated with 2,4,5,2',4',5'-hexachlorobiphenyl co-treated with PCB 180] results in increased expression of CHRM1 mRNA (PMID 25510870)
- [2,4,4'-trichlorobiphenyl co-treated with 2,5,2',5'-tetrachlorobiphenyl co-treated with 2,4,5,2',5'-pentachlorobiphenyl co-treated with 2,2',3',4,4',5-hexachlorobiphenyl co-treated with 2,4,5,2',4',5'-hexachlorobiphenyl co-treated with PCB 180] results in decreased expression of CHRNA10 mRNA (PMID 25510870)
- [2,4,4'-trichlorobiphenyl co-treated with 2,5,2',5'-tetrachlorobiphenyl co-treated with 2,4,5,2',5'-pentachlorobiphenyl co-treated with 2,2',3',4,4',5-hexachlorobiphenyl co-treated with 2,4,5,2',4',5'-hexachlorobiphenyl co-treated with PCB 180] results in increased expression of CHRNA3 mRNA (PMID 25510870)
- [2,4,4'-trichlorobiphenyl co-treated with 2,5,2',5'-tetrachlorobiphenyl co-treated with 2,4,5,2',5'-pentachlorobiphenyl co-treated with 2,2',3',4,4',5-hexachlorobiphenyl co-treated with 2,4,5,2',4',5'-hexachlorobiphenyl co-treated with PCB 180] results in increased expression of CHST15 mRNA (PMID 25510870)
- [2,4,4'-trichlorobiphenyl co-treated with 2,5,2',5'-tetrachlorobiphenyl co-treated with 2,4,5,2',5'-pentachlorobiphenyl co-treated with 2,2',3',4,4',5-hexachlorobiphenyl co-treated with 2,4,5,2',4',5'-hexachlorobiphenyl co-treated with PCB 180] results in decreased expression of CHURC1 mRNA (PMID 25510870)
- [2,4,4'-trichlorobiphenyl co-treated with 2,5,2',5'-tetrachlorobiphenyl co-treated with 2,4,5,2',5'-pentachlorobiphenyl co-treated with 2,2',3',4,4',5-hexachlorobiphenyl co-treated with 2,4,5,2',4',5'-hexachlorobiphenyl co-treated with PCB 180] results in decreased expression of CILP mRNA (PMID 25510870)
- [2,4,4'-trichlorobiphenyl co-treated with 2,5,2',5'-tetrachlorobiphenyl co-treated with 2,4,5,2',5'-pentachlorobiphenyl co-treated with 2,2',3',4,4',5-hexachlorobiphenyl co-treated with 2,4,5,2',4',5'-hexachlorobiphenyl co-treated with PCB 180] results in increased expression of CISH mRNA (PMID 25510870)
- [2,4,4'-trichlorobiphenyl co-treated with 2,5,2',5'-tetrachlorobiphenyl co-treated with 2,4,5,2',5'-pentachlorobiphenyl co-treated with 2,2',3',4,4',5-hexachlorobiphenyl co-treated with 2,4,5,2',4',5'-hexachlorobiphenyl co-treated with PCB 180] results in increased expression of CKAP2 mRNA (PMID 25510870)
- [2,4,4'-trichlorobiphenyl co-treated with 2,5,2',5'-tetrachlorobiphenyl co-treated with 2,4,5,2',5'-pentachlorobiphenyl co-treated with 2,2',3',4,4',5-hexachlorobiphenyl co-treated with 2,4,5,2',4',5'-hexachlorobiphenyl co-treated with PCB 180] results in increased expression of CKAP2L mRNA (PMID 25510870)
- [2,4,4'-trichlorobiphenyl co-treated with 2,5,2',5'-tetrachlorobiphenyl co-treated with 2,4,5,2',5'-pentachlorobiphenyl co-treated with 2,2',3',4,4',5-hexachlorobiphenyl co-treated with 2,4,5,2',4',5'-hexachlorobiphenyl co-treated with PCB 180] results in increased expression of CKAP4 mRNA (PMID 25510870)
- [2,4,4'-trichlorobiphenyl co-treated with 2,5,2',5'-tetrachlorobiphenyl co-treated with 2,4,5,2',5'-pentachlorobiphenyl co-treated with 2,2',3',4,4',5-hexachlorobiphenyl co-treated with 2,4,5,2',4',5'-hexachlorobiphenyl co-treated with PCB 180] results in increased expression of CKLF mRNA (PMID 25510870)
- [2,4,4'-trichlorobiphenyl co-treated with 2,5,2',5'-tetrachlorobiphenyl co-treated with 2,4,5,2',5'-pentachlorobiphenyl co-treated with 2,2',3',4,4',5-hexachlorobiphenyl co-treated with 2,4,5,2',4',5'-hexachlorobiphenyl co-treated with PCB 180] results in increased expression of CKS2 mRNA (PMID 25510870)
- [2,4,4'-trichlorobiphenyl co-treated with 2,5,2',5'-tetrachlorobiphenyl co-treated with 2,4,5,2',5'-pentachlorobiphenyl co-treated with 2,2',3',4,4',5-hexachlorobiphenyl co-treated with 2,4,5,2',4',5'-hexachlorobiphenyl co-treated with PCB 180] results in decreased expression of CLDN2 mRNA (PMID 25510870)
- [2,4,4'-trichlorobiphenyl co-treated with 2,5,2',5'-tetrachlorobiphenyl co-treated with 2,4,5,2',5'-pentachlorobiphenyl co-treated with 2,2',3',4,4',5-hexachlorobiphenyl co-treated with 2,4,5,2',4',5'-hexachlorobiphenyl co-treated with PCB 180] results in decreased expression of CLDN4 mRNA (PMID 25510870)
- [2,4,4'-trichlorobiphenyl co-treated with 2,5,2',5'-tetrachlorobiphenyl co-treated with 2,4,5,2',5'-pentachlorobiphenyl co-treated with 2,2',3',4,4',5-hexachlorobiphenyl co-treated with 2,4,5,2',4',5'-hexachlorobiphenyl co-treated with PCB 180] results in increased expression of CLEC12B mRNA (PMID 25510870)
- [2,4,4'-trichlorobiphenyl co-treated with 2,5,2',5'-tetrachlorobiphenyl co-treated with 2,4,5,2',5'-pentachlorobiphenyl co-treated with 2,2',3',4,4',5-hexachlorobiphenyl co-treated with 2,4,5,2',4',5'-hexachlorobiphenyl co-treated with PCB 180] results in increased expression of CLEC5A mRNA (PMID 25510870)
- [2,4,4'-trichlorobiphenyl co-treated with 2,5,2',5'-tetrachlorobiphenyl co-treated with 2,4,5,2',5'-pentachlorobiphenyl co-treated with 2,2',3',4,4',5-hexachlorobiphenyl co-treated with 2,4,5,2',4',5'-hexachlorobiphenyl co-treated with PCB 180] results in increased expression of CLEC7A mRNA (PMID 25510870)
- [2,4,4'-trichlorobiphenyl co-treated with 2,5,2',5'-tetrachlorobiphenyl co-treated with 2,4,5,2',5'-pentachlorobiphenyl co-treated with 2,2',3',4,4',5-hexachlorobiphenyl co-treated with 2,4,5,2',4',5'-hexachlorobiphenyl co-treated with PCB 180] results in increased expression of CLHC1 mRNA (PMID 25510870)
- [2,4,4'-trichlorobiphenyl co-treated with 2,5,2',5'-tetrachlorobiphenyl co-treated with 2,4,5,2',5'-pentachlorobiphenyl co-treated with 2,2',3',4,4',5-hexachlorobiphenyl co-treated with 2,4,5,2',4',5'-hexachlorobiphenyl co-treated with PCB 180] results in increased expression of CLMP mRNA (PMID 25510870)
- [2,4,4'-trichlorobiphenyl co-treated with 2,5,2',5'-tetrachlorobiphenyl co-treated with 2,4,5,2',5'-pentachlorobiphenyl co-treated with 2,2',3',4,4',5-hexachlorobiphenyl co-treated with 2,4,5,2',4',5'-hexachlorobiphenyl co-treated with PCB 180] results in decreased expression of CLRN2 mRNA (PMID 25510870)
- [2,4,4'-trichlorobiphenyl co-treated with 2,5,2',5'-tetrachlorobiphenyl co-treated with 2,4,5,2',5'-pentachlorobiphenyl co-treated with 2,2',3',4,4',5-hexachlorobiphenyl co-treated with 2,4,5,2',4',5'-hexachlorobiphenyl co-treated with PCB 180] results in decreased expression of CLRN3 mRNA (PMID 25510870)
- [2,4,4'-trichlorobiphenyl co-treated with 2,5,2',5'-tetrachlorobiphenyl co-treated with 2,4,5,2',5'-pentachlorobiphenyl co-treated with 2,2',3',4,4',5-hexachlorobiphenyl co-treated with 2,4,5,2',4',5'-hexachlorobiphenyl co-treated with PCB 180] results in increased expression of CLSPN mRNA (PMID 25510870)
- [2,4,4'-trichlorobiphenyl co-treated with 2,5,2',5'-tetrachlorobiphenyl co-treated with 2,4,5,2',5'-pentachlorobiphenyl co-treated with 2,2',3',4,4',5-hexachlorobiphenyl co-treated with 2,4,5,2',4',5'-hexachlorobiphenyl co-treated with PCB 180] results in decreased expression of CMA1 mRNA (PMID 25510870)
